Olfr658 (MGI:MGI:3030492)
Organism: Mus musculus
Type: Gene Ontology causal activity model

Annotated activities:
- Or52n4 acts causally upstream of or within sensory perception of smell [sequence alignment: PMID 14611657]
- Or52n4 acts causally upstream of or within G protein-coupled receptor signaling pathway [sequence alignment: PMID 14611657]
- Or52n4 has olfactory receptor activity [sequence alignment: PMID 14611657]
Other statements:
- Or52n4 (located in membrane) [sequence alignment: PMID 14611657]